MAP3K10: innate immunity interactions
Curated in InnateDB. Organism: Homo sapiens.

- Phosphorylation of MAP3K10 by MAPK1 (phosphorylation; MAPK1 as enzyme, MAP3K10 as enzyme target). in-gel kinase assay, fibroblast, kidney cell line, PMID 11278395
- Phosphorylation of MAP3K10 by MAP3K10 (phosphorylation; MAP3K10 as enzyme, MAP3K10 as enzyme target). protein kinase assay, fibroblast, kidney cell line, PMID 11278395
- Phosphorylation of MAP3K10 by MAPK9 (phosphorylation; MAPK9 as enzyme, MAP3K10 as enzyme target). in-gel kinase assay, fibroblast, kidney cell line, PMID 11278395